Reaction: diphosphate + phaseollidin = dimethylallyl diphosphate + (6aR,11aR)-3,9-dihydroxypterocarpan
Mass and charge balanced.
Compounds:
- diphosphate (MNXM11; chebi:33019), HO7P2, charge -3, SMILES [H]OP(=O)([O-])OP(=O)([O-])[O-]
- phaseollidin (MNXM734968; chebi:17556), C20H20O4, charge 0, SMILES CC(C)=CCC1=C(O)C=CC2=C1O[C@H]1C3=CC=C(O)C=C3OC[C@@H]21
- dimethylallyl diphosphate (MNXM132; chebi:57623), C5H9O7P2, charge -3, SMILES CC(C)=CCOP(=O)([O-])OP(=O)([O-])[O-]
- (6aR,11aR)-3,9-dihydroxypterocarpan (MNXM2751; chebi:15648), C15H12O4, charge 0, SMILES OC1=CC=C2C(=C1)O[C@H]1C3=CC=C(O)C=C3OC[C@@H]21

The same reaction in each source database:
- MetaCyc: (6aR,11aR)-3,9-dihydroxypterocarpan + prenyl diphosphate => (-)-phaseollidin + diphosphate
- ModelSEED: DMAPP + (6aR,11aR)-3,9-Dihydroxypterocarpan = PPi + H+ + Phaseollidin

Names: RXN-5111.c; RXN-5111.d; RXN-5111.r; RXN-5111.v

Source identifiers: MetaCyc RXN-5111, ModelSEED rxn24048, ModelSEED rxn24049, ModelSEED rxn24050, ModelSEED rxn24051
MetaNetX MNXR121782
